Organism: Sphingobium japonicum UT26S
Source: RegPrecise 3
Regulator type: Transcription factor
Regulation mode: repressor
Size: 4 genes in 4 operons
Method: comparative genomics reconstruction; positions are relative to the first gene's start codon

Regulated operons:
- omr. Site: GTATTGATATGCTATATCATTTC at -68 (score 5.3). Genes: omr (SJA_C1-31170): Predicted zinc-regulated TonB-dependent outer membrane transporter.
- tonB1. Site: TAAATTTAATGTTGCAACATATC at -88 (score 5.2). Genes: tonB1 (SJA_C1-02890): Ferric siderophore transport system, periplasmic binding protein TonB.
- omr. Site: GAGATGTTATCTTGTATCATCGT at -111 (score 5.8). Genes: omr (SJA_C1-18900): Predicted zinc-regulated TonB-dependent outer membrane transporter.
- PF03203. Site: GCGATGATATGTTGTAACTTTCC at -49 (score 5.7). Genes: PF03203 (SJA_C1-07260): MerC-like membrane protein.

Regulon: Zur regulon
Biological process: Zinc homeostasis
Effector: Zinc ion, (Zn2+)
Regulator family: FUR
Regulator locus tag: SJA_C1-18880, SJA_C1-22850, SJA_C1-19040
Regulog: Zur - Sphingomonadales
